L-arginine biosynthesis in Acinetobacter baumannii (strain ATCC 17978 / DSM 105126 / CIP 53.77 / LMG 1025 / NCDC KC755 / 5377)

Class: Amino-acid biosynthesis

Sub-pathway: L-arginine from L-ornithine and carbamoyl phosphate
Step 1 of 3: Ornithine carbamoyltransferase, gene argF (A1S_1980), UniProt A3M663, EC 2.1.3.3
  carbamoyl phosphate + L-ornithine = L-citrulline + phosphate + H(+) [RHEA:19513]
  Location: Cytoplasm
  Function: Reversibly catalyzes the transfer of the carbamoyl group from carbamoyl phosphate (CP) to the N(epsilon) atom of ornithine (ORN) to produce L-citrulline.
  Evidence for the pathway: by sequence model
Step 2 of 3: Argininosuccinate synthase, gene argG (A1S_1069), UniProt A3M3K6, EC 6.3.4.5
  L-citrulline + L-aspartate + ATP = 2-(N(omega)-L-arginino)succinate + AMP + diphosphate + H(+) [RHEA:10932]
  Location: Cytoplasm
  Evidence for the pathway: by sequence model
Step 3 of 3: Argininosuccinate lyase, gene argH (A1S_0258), UniProt A3M1E0, EC 4.3.2.1
  2-(N(omega)-L-arginino)succinate = fumarate + L-arginine [RHEA:24020]
  Location: Cytoplasm
  Evidence for the pathway: by sequence model

Sub-pathway: N(2)-acetyl-L-ornithine from L-glutamate
Step 2 of 4: Acetylglutamate kinase, gene argB (A1S_0888), UniProt A3M326, EC 2.7.2.8
  N-acetyl-L-glutamate + ATP = N-acetyl-L-glutamyl 5-phosphate + ADP [RHEA:14629]
  Location: Cytoplasm
  Evidence for the pathway: by sequence model
Step 3 of 4: N-acetyl-gamma-glutamyl-phosphate reductase, gene argC (A1S_1913), UniProt A3M5Z6, EC 1.2.1.38
  N-acetyl-L-glutamate 5-semialdehyde + phosphate + NADP(+) = N-acetyl-L-glutamyl 5-phosphate + NADPH + H(+) [RHEA:21588]
  Location: Cytoplasm
  Evidence for the pathway: by sequence model
